Complex: BBSome core complex
Species: Homo sapiens
Database: CORUM
Functions: cilium
Cell line: HEK-293T cells
Purification: coimmunoprecipitation; fluorescence microscopy
Reference: PMID 25964651

Subunits (4):
- BBS9 (Bardet-Biedl syndrome 9): Protein PTHB1
- BBS1 (Bardet-Biedl syndrome 1): BBSome complex member BBS1
- BBS7 (Bardet-Biedl syndrome 7): BBSome complex member BBS7
- BBS2 (Bardet-Biedl syndrome 2): BBSome complex member BBS2
